CDIPT (CDP-diacylglycerol--inositol 3-phosphatidyltransferase)
Signalling relations curated in SPIKE. Organism: Homo sapiens.

- Interacts with: TNFRSF1A (Y2H) [PMID 14743216, 17145710]; TNFRSF1B (Y2H) [PMID 14743216, 17145710]